MNXR193605: reaction in the MetaNetX namespace

Reaction: 2-heptyl-4-quinolone (MNXM1112494) = 2-heptyl-4-hydroxyquinoline (MNXM1364575)
Mass and charge balanced.

The same reaction in each source database:
- MetaCyc RXN-22018: 2-heptyl-4-quinolone <=> 2-heptyl-4-hydroxyquinoline
